Organism: Arabidopsis thaliana
Source: PlantGSEA

Genes (25):
- ACS9 (1-aminocyclopropane-1-carboxylate synthase 9)
- AIR12 (auxin-induced in root cultures-like protein)
- AT1G30760 (FAD-binding Berberine family protein)
- AT1G49450 (Transducin/WD40 repeat-like superfamily protein)
- AT1G62770 (Plant invertase/pectin methylesterase inhibitor superfamily protein)
- AT1G64405 (uncharacterized protein)
- AT2G23060 (Acyl-CoA N-acyltransferases (NAT) superfamily protein)
- AT3G55720 (replication factor C subunit, putative (DUF620))
- AT3G57950 (cotton fiber protein)
- AT4G12410 (SAUR-like auxin-responsive protein family)
- AT4G22620 (SAUR-like auxin-responsive protein family)
- AT4G37290 (uncharacterized protein)
- AT4G37295 (uncharacterized protein)
- CYP72C1 (cytochrome p450 72c1)
- DFL1 (Auxin-responsive GH3 family protein)
- GH3.1 (Auxin-responsive GH3 family protein)
- GH3.3 (Auxin-responsive GH3 family protein)
- GH3.4 (Auxin-responsive GH3 family protein)
- IAA5 (indole-3-acetic acid inducible 5)
- LBD18 (LOB domain-containing protein 18)
- LBD29 (lateral organ boundaries-domain 29)
- MAKR4 (membrane-associated kinase regulator)
- PID (Protein kinase superfamily protein)
- SETH6 (Phototropic-responsive NPH3 family protein)
- WES1 (Auxin-responsive GH3 family protein)

Set: REDMAN_IAA-3H_UP
Greatest up-regulated genes by 1.0 ?m IAA at 3h (Table 5a PubmedID:15086809)
Collection: Literature
